# probable sodium/hydrogen antiporter (PA5021)

Organism: Pseudomonas aeruginosa PAO1
Location: Cytoplasmic Membrane
General function: transmembrane transport, oxidation-reduction process, potassium ion transport, cation transport
Specific function: catalytic activity, oxidoreductase activity, acting on CH-OH group of donors, flavin adenine dinucleotide binding, cation transmembrane transporter activity, solute:proton antiporter activity

## Gene Ontology
Component: integral component of membrane
Function: catalytic activity; oxidoreductase activity, acting on CH-OH group of donors; flavin adenine dinucleotide binding; cation transmembrane transporter activity; solute:proton antiporter activity
Process: transmembrane transport; oxidation-reduction process; potassium ion transport; cation transport